methylphosphonate biosynthesis

Organisms with evidence: Streptomyces viridochromogenes, Tetrahymena pyriformis, Streptomyces luridus, Kitasatospora phosalacinea, Mytilus edulis, Bacillus spizizenii ATCC 6633 = JCM 2499, Streptomyces rubellomurinus, Streptomyces wedmorensis, Bacteroides fragilis, Streptomyces fradiae, Nitrosopumilus maritimus SCM1
Source: MetaCyc
The source copy stores no step order; order and directions below are inferred from shared metabolites.

Identifier: PWY-8067
Pathway class: Phosphonate Compound Biosynthesis
Expected taxonomic range: Archaea; Bacteria
Key reactions: methylphosphonate synthase

Reactions in order:
1. H+ + phosphoenolpyruvate <=> 3-phosphonopyruvate (EC 5.4.2.9; PHOSPHOENOLPYRUVATE-MUTASE-RXN)
   enzyme: phosphoenolpyruvate phosphomutase [Streptomyces viridochromogenes], encoded by ppm (Q5IW38)
   enzyme: phosphoenolpyruvate mutase [Tetrahymena pyriformis], encoded by ppm (P33182); cofactors: Mg2+; inhibited by hydrogencarbonate (noncompetitive), sulfite (noncompetitive), nitrate (noncompetitive), oxalate (competitive)
   enzyme: phosphoenolpyruvate phosphomutase [Streptomyces luridus], encoded by dhpE (D7PC17)
   enzyme: phosphoenolpyruvate phosphomutase [Kitasatospora phosalacinea], encoded by ppm (A0A0M3WNK3)
   enzyme: phosphoenolpyruvate mutase [Mytilus edulis], encoded by PEMT (P56839); cofactors: Mg2+, Co2+, Mn2+, Zn2+
   enzyme: phosphoenolpyruvate phosphomutase [Bacillus spizizenii ATCC 6633 = JCM 2499], encoded by rhiH (D4HRI5)
   enzyme: phosphoenolpyruvate mutase [Streptomyces rubellomurinus], encoded by frbD (VM95_23210)
   enzyme: phosphoenolpyruvate phosphomutase [Streptomyces wedmorensis], encoded by fom1 (P96074)
2. H+ + 3-phosphonopyruvate => phosphonoacetaldehyde + CO2 (EC 4.1.1.82; 4.1.1.82-RXN)
   enzyme: phosphonopyruvate decarboxylase [Streptomyces luridus], encoded by dhpF (D7PC18)
   enzyme: phosphonopyruvate decarboxylase [Streptomyces viridochromogenes], encoded by ppd (SSQG_01038)
   enzyme: phosphonopyruvate decarboxylase [Streptomyces wedmorensis], encoded by fom2 (Q56190)
   enzyme: 3-phosphonopyruvate decarboxylase [Bacillus spizizenii ATCC 6633 = JCM 2499], encoded by rhiF (D4HRI3) + rhiE (D4HRI2)
   enzyme: phosphonopyruvate decarboxylase, gene not recorded
   enzyme: phosphonopyruvate decarboxylase [Kitasatospora phosalacinea], encoded by ppd (A0A0M3WNE9)
   enzyme: phosphonopyruvate decarboxylase [Bacteroides fragilis], encoded by aepY (A0A0K6BUV8)
3. phosphonoacetaldehyde + NADH + H+ <=> 2-hydroxyethylphosphonate + NAD+ (EC 1.1.1.309; RXN-9009)
   enzyme: phosphonoacetaldehyde reductase, gene not recorded; cofactors: Fe2+
   enzyme: phophonoacetaldehyde reductase [Kitasatospora phosalacinea], encoded by phpC (A0A0M3N268)
   enzyme: phophonoacetaldehyde reductase [Streptomyces viridochromogenes], encoded by phpC (SSQG_01042); cofactors: Zn2+
   enzyme: phophonoacetaldehyde reductase [Streptomyces luridus], encoded by dhpG (D7PC19); cofactors: Fe2+
   enzyme: phosphonoacetaldehyde reductase [Streptomyces fradiae], encoded by fomC
4. 2-hydroxyethylphosphonate + oxygen => methylphosphonate + hydrogencarbonate + H+ (EC 1.13.11.73; RXN-13856)
   enzyme: methylphosphonate synthase [Nitrosopumilus maritimus], encoded by mpnS (Nmar_0155)

Genes (16): ppm, dhpE, PEMT, rhiH, frbD, fom1, dhpF, ppd, fom2, rhiF, rhiE, aepY, phpC, dhpG, fomC, mpnS
